Pathway figure: P38 MAPK signaling pathway by active ingredients in goji berries
Paper: The Medicinal Species of the Lycium Genus (Goji Berries) in East Asia: A Review of Its Effect on Cell Signal Transduction Pathways. Chenyu Jiang, et al. Plants (Basel). 2024 Jun;13(11). PMC11174690, F6
Automatic matches of the figure's words to Homo sapiens gene names (unchecked): MAP3K5, LBP, EHHADH, RPSA, MAP3K11, MAP2K6, MAP2K3, MAP3K4, MAP3K1, MMP9, CRK, MAPK14, MAPK1, AIMP2, GRAP2, AHSA1, POLDIP2, MAPK11, MAPK12, MAPK13, MAPK3, MAPK8, MAPK9, MAPK10, CASP1, CASP2, CASP4, CASP5, CASP6, CASP8, CASP9, CASP10, CASP12, CASP14, CASP3, CASP7, TP53, TP63, TP73, CDKN1A, TCEAL1, NSG1, H3P16

Caption: Regulation of p38 MAPK signaling pathway by active ingredients in goji berries. ASK1: apoptosis signal-regulating kinase 1, MLK3: mixed lineage kinase 3, MEKK1/4: mitogen-activated protein kinase kinase kinase 1/4, MKK3/6: mitogen-activated protein kinase kinase 3/6
